MNXR191383: epi-isozizaene 5-monooxygenase

Reaction: 4 a reduced ferredoxin [iron-sulfur] cluster (MNXM169) + 4 H(+) (MNXM1) + (+)-epi-isozizaene (MNXM727899) + 2 O2 (MNXM735438) = 4 an oxidized ferredoxin [iron-sulfur] cluster (MNXM178) + albaflavenone (MNXM732082) + 3 H2O (WATER)
Mass and charge balanced.
Compounds:
- a reduced ferredoxin [iron-sulfur] cluster (MNXM169; metacycM:Reduced-ferredoxins), Fe2S2*8, charge 1, SMILES [*][*][Fe+2]1([*][*])[S-2][Fe+3]([*][*])([*][*])[S-2]1
- H(+) (MNXM1; mnx:PROTON), H, charge 1, SMILES [H+]
- (+)-epi-isozizaene (MNXM727899; chebi:51458), C15H24, charge 0, SMILES CC1=C2CC[C@H](C)[C@]23CC[C@@H](C3)C1(C)C
- O2 (MNXM735438; chebi:15379), O2, charge 0, SMILES O=O
- an oxidized ferredoxin [iron-sulfur] cluster (MNXM178; metacycM:Oxidized-ferredoxins), Fe2S2*8, charge 2, SMILES [*][*][Fe+3]1([*][*])[S-2][Fe+3]([*][*])([*][*])[S-2]1
- albaflavenone (MNXM732082; chebi:51460), C15H22O, charge 0, SMILES CC1=C2C(=O)C[C@H](C)[C@]23CC[C@@H](C3)C1(C)C
- H2O (WATER; mnx:WATER), H2O, charge 0, SMILES [H]O[H]
EC numbers: 1.14.15.39 (epi-isozizaene 5-monooxygenase)

The same reaction in each source database:
- MetaCyc RXN-13194: (+)-epi-isozizaene + 4 a reduced ferredoxin [iron-sulfur] cluster + 2 dioxygen + 4 H+ => albaflavenone + 4 an oxidized ferredoxin [iron-sulfur] cluster + 3 H2O
